Triglycerides (part 4 of 4)
Mus musculus, Comparative Toxicogenomics Database, MeSH D014280

- [[INSR protein affects the susceptibility to Dietary Fats] which affects triglyceride metabolic process] which results in increased abundance of Triglycerides, in Serum (PMID 34801552)
- jujuboside A inhibits the reaction [Glucose promotes the reaction [[Fatty Acids, Nonesterified affects triglyceride metabolic process] which results in increased abundance of Triglycerides]], in Hepatocytes, Cell Line, Transformed (PMID 39059604)
- jujuboside A inhibits the reaction [[LEPR mutant form affects triglyceride metabolic process] which results in increased abundance of Triglycerides], in Liver (PMID 39059604)
- lac dye inhibits the reaction [[Dietary Fats affects triglyceride metabolic process] which results in increased abundance of Triglycerides], in Plasma (PMID 36828244)
- lac dye inhibits the reaction [[Dietary Fats affects triglyceride metabolic process] which results in increased abundance of Triglycerides], in Liver (PMID 36828244)
- [lactucin affects triglyceride metabolic process] which affects the abundance of Triglycerides, in Plasma (PMID 32023857)
- [lanthanide nitrate affects triglyceride metabolic process] which results in increased abundance of Triglycerides, in 3T3-L1 Cells, Intracellular Space (PMID 36065135)
- [[LDLR protein affects the susceptibility to bisphenol A] which affects triglyceride metabolic process] which affects the abundance of Triglycerides, in Aorta (PMID 31842455)
- [LEP protein affects triglyceride metabolic process] which affects the abundance of Triglycerides, in Liver (PMID 29650965)
- [LEP protein affects triglyceride metabolic process] which affects the abundance of Triglycerides, in Serum (PMID 39265716)
- [LEP protein mutant form affects triglyceride metabolic process] which results in increased abundance of Triglycerides, in Blood (PMID 38906502)
- [LEPR mutant form affects triglyceride metabolic process] which results in increased abundance of Triglycerides, in Liver (PMID 39059604)
- [LEPR protein affects triglyceride metabolic process] which affects the abundance of Triglycerides, in Serum (PMID 39265716)
- [LEPR protein affects triglyceride metabolic process] which affects the expression of Triglycerides, in Serum (PMID 36880193)
- [Letrozole affects triglyceride metabolic process] which results in increased abundance of Triglycerides, in Serum (PMID 37030623)
- Liraglutide inhibits the reaction [[IL1B protein affects triglyceride metabolic process] which results in increased abundance of Triglycerides], in Myocytes, Cardiac, Cell Line (PMID 32898504)
- Metformin inhibits the reaction [[Dietary Fats affects triglyceride metabolic process] which results in increased abundance of Triglycerides], in Plasma (PMID 36375515)
- Metformin inhibits the reaction [[Dietary Fats affects triglyceride metabolic process] which results in increased abundance of Triglycerides], in Serum (PMID 36592823)
- Metformin inhibits the reaction [[Dietary Fats affects triglyceride metabolic process] which results in increased abundance of Triglycerides], in Liver (PMID 36592823)
- Metformin inhibits the reaction [[[Streptozocin co-treated with Dietary Fats] affects triglyceride metabolic process] which results in increased abundance of Triglycerides], in Serum (PMID 37337224)
- [[Methionine deficiency co-treated with Choline deficiency] affects triglyceride metabolic process] which results in decreased abundance of Triglycerides, in Serum (PMID 37023836)
- [[Methionine deficiency co-treated with Choline deficiency] affects triglyceride metabolic process] which results in increased abundance of Triglycerides, in Liver (PMID 32220030, 38042390)
- [[Methionine deficiency co-treated with Choline deficiency co-treated with Dietary Fats] affects triglyceride metabolic process] which results in increased abundance of Triglycerides, in Liver (PMID 31678261)
- [[methylmercuric chloride co-treated with Dietary Fats] affects triglyceride metabolic process] which results in increased abundance of Triglycerides, in Plasma (PMID 39921560)
- [Methylmercury Compounds affects triglyceride metabolic process] which results in increased abundance of Triglycerides, in Serum (PMID 34670124)
- Methylmercury Compounds promotes the reaction [[[1-Methyl-3-isobutylxanthine co-treated with Dexamethasone co-treated with INS protein] affects triglyceride metabolic process] which results in increased abundance of Triglycerides], in 3T3-L1 Cells (PMID 36708982)
- [Microplastics analog affects triglyceride metabolic process] which results in increased abundance of Triglycerides, in Liver (PMID 39864238)
- [Microplastics analog affects triglyceride metabolic process] which results in increased abundance of Triglycerides, in Plasma (PMID 39864238)
- [Microplastics analog affects triglyceride metabolic process] which results in increased abundance of Triglycerides, in Serum (PMID 39864238)
- Mifepristone inhibits the reaction [[Dexamethasone affects triglyceride metabolic process] which results in increased abundance of Triglycerides], in Liver (PMID 35589016)
- MIR155 inhibits the reaction [[[2-ethylhexyldiphenylphosphate co-treated with Dexamethasone co-treated with 1-Methyl-3-isobutylxanthine co-treated with INS1 protein] affects triglyceride metabolic process] which results in increased abundance of Triglycerides], in 3T3-L1 Cells (PMID 36764644)
- [mono-(2-ethylhexyl)phthalate affects triglyceride metabolic process] which results in increased abundance of Triglycerides, in Serum (PMID 22953781)
- [monobutyl phthalate affects triglyceride metabolic process] which results in increased abundance of Triglycerides, in Sertoli Cells, Cell Line (PMID 36736749)
- morroniside inhibits the reaction [[A protein affects triglyceride metabolic process] which results in increased abundance of Triglycerides], in Serum (PMID 37769864)
- MRTFA protein affects the reaction [[Dietary Fats affects triglyceride metabolic process] which results in increased abundance of Triglycerides], in Liver (PMID 33779332)
- [N-(1,3-dimethylbutyl)-N'-phenyl-1,4-phenylenediamine affects triglyceride metabolic process] which results in increased abundance of Triglycerides, in Liver (PMID 36716866)
- [N-(1,3-dimethylbutyl)-N'-phenyl-p-phenylenediamine quinone affects triglyceride metabolic process] which results in increased abundance of Triglycerides, in Liver (PMID 36716866)
- naringenin inhibits the reaction [[tyloxapol affects triglyceride metabolic process] which results in increased abundance of Triglycerides], in Serum (PMID 37076581)
- neohesperidin inhibits the reaction [[A mutant form results in increased triglyceride metabolic process] which results in increased abundance of Triglycerides], in Liver (PMID 25620042)
- neohesperidin inhibits the reaction [[Dietary Fats affects triglyceride metabolic process] which results in increased abundance of Triglycerides], in Serum (PMID 32759940)
- neohesperidin inhibits the reaction [[Dietary Fats affects triglyceride metabolic process] which results in increased abundance of Triglycerides], in Liver (PMID 32759940)
- NFATC4 protein affects the reaction [[Ethanol affects triglyceride metabolic process] which results in increased abundance of Triglycerides], in Liver (PMID 34192554)
- NFE2L2 protein affects the reaction [Escin inhibits the reaction [[Dietary Fats affects triglyceride metabolic process] which results in increased abundance of Triglycerides]], in Liver (PMID 36905866)
- [Nicotine affects triglyceride metabolic process] which results in increased abundance of Triglycerides, in Serum (PMID 36720419)
- NR1I2 protein affects the reaction [[Pregnenolone Carbonitrile results in increased triglyceride metabolic process] which results in increased abundance of Triglycerides], in Liver (PMID 38971454)
- [nuciferine affects triglyceride metabolic process] which results in decreased abundance of Triglycerides, in 3T3-L1 Cells (PMID 33841152, 35565866)
- [nuciferine affects triglyceride metabolic process] which results in decreased abundance of Triglycerides, in Serum (PMID 35565866)
- omaveloxolone analog inhibits the reaction [[[Streptozocin co-treated with Dietary Fats] affects triglyceride metabolic process] which results in increased abundance of Triglycerides], in Liver (PMID 32410268)
- [[osteum co-treated with Palmitic Acid] affects triglyceride metabolic process] which results in increased abundance of Triglycerides, in Liver (PMID 34757160)
- [Palmitic Acid affects triglyceride metabolic process] which results in increased abundance of Triglycerides, in Hepatocytes, Cells, Cultured (PMID 32905826)
- [[Palm Oil analog co-treated with 3,4,5,3',4'-pentachlorobiphenyl] affects triglyceride metabolic process] which results in increased abundance of Triglycerides, in Plasma (PMID 39197524)
- [[Palm Oil analog co-treated with 3,4,5,3',4'-pentachlorobiphenyl] affects triglyceride metabolic process] which results in increased abundance of Triglycerides, in Liver (PMID 39197524)
- [[Palm Oil co-treated with 3,4,5,3',4'-pentachlorobiphenyl] affects triglyceride metabolic process] which results in increased abundance of Triglycerides, in Liver (PMID 39197524)
- [penconazole affects triglyceride metabolic process] which affects the abundance of Triglycerides, in Liver (PMID 31733957)
- [perfluorodecanoic acid affects triglyceride metabolic process] which results in increased abundance of Triglycerides, in 3T3-L1 Cells, Adipocytes, Intracellular Space (PMID 36423729)
- [[perfluorohexanesulfonic acid co-treated with Dietary Fats co-treated with Dietary Carbohydrates] affects triglyceride metabolic process] which affects the abundance of Triglycerides, in Serum (PMID 32991729)
- [perfluorooctane sulfonic acid affects triglyceride metabolic process] which results in increased abundance of Triglycerides, in Liver (PMID 33096110, 34464680, 35999056)
- [[perfluorooctane sulfonic acid co-treated with 3,4,5,3',4'-pentachlorobiphenyl] affects triglyceride metabolic process] which results in increased abundance of Triglycerides, in Liver (PMID 33096110)
- [[perfluorooctane sulfonic acid co-treated with Dietary Fats] affects triglyceride metabolic process] which results in increased abundance of Triglycerides, in Liver (PMID 35999056)
- [[perfluorooctane sulfonic acid co-treated with Dietary Fats co-treated with Dietary Carbohydrates] affects triglyceride metabolic process] which affects the abundance of Triglycerides, in Serum (PMID 32991729)
- [perfluorooctanoic acid affects triglyceride metabolic process] which results in decreased abundance of Triglycerides, in Serum (PMID 32074459)
- [perfluorooctanoic acid affects triglyceride metabolic process] which results in decreased abundance of Triglycerides, in Plasma (PMID 38182912)
- [perfluorooctanoic acid affects triglyceride metabolic process] which results in increased abundance of Triglycerides, in Liver (PMID 34464680, 38182912)
- [[perfluorooctanoic acid co-treated with perfluorooctane sulfonic acid co-treated with perfluorohexanesulfonic acid co-treated with Dietary Fats] affects triglyceride metabolic process] which results in increased abundance of Triglycerides, in Liver (PMID 34464680)
- [perfluorooctanoic acid co-treated with perfluorooctane sulfonic acid co-treated with perfluorohexanesulfonic acid] inhibits the reaction [[Dietary Fats affects triglyceride metabolic process] which results in increased abundance of Triglycerides], in Liver (PMID 34464680)
- Plant Extracts affects the reaction [[[Cholesterol, Dietary co-treated with Dietary Fats] affects triglyceride metabolic process] which results in decreased abundance of Triglycerides], in Serum (PMID 32923658)
- [Poloxalene affects triglyceride metabolic process] which results in increased abundance of Triglycerides, in Plasma (PMID 36799065)
- [[Polystyrenes results in increased abundance of Microplastics] which affects triglyceride metabolic process] which results in increased abundance of Triglycerides, in Plasma (PMID 39864238)
- [[Polystyrenes results in increased abundance of Microplastics] which affects triglyceride metabolic process] which results in increased abundance of Triglycerides, in Serum (PMID 39864238)
- [[Polystyrenes results in increased abundance of Microplastics] which affects triglyceride metabolic process] which results in increased abundance of Triglycerides, in Liver (PMID 39864238)
- PPARG protein affects the reaction [NFATC4 protein affects the reaction [[Ethanol affects triglyceride metabolic process] which results in increased abundance of Triglycerides]], in Liver (PMID 34192554)
- PPP2R1A protein affects the reaction [[Cadmium Chloride affects triglyceride metabolic process] which results in increased abundance of Triglycerides], in Liver (PMID 35183672)
- [Pregnenolone Carbonitrile results in increased triglyceride metabolic process] which results in increased abundance of Triglycerides, in Liver (PMID 38971454)
- [procymidone affects triglyceride metabolic process] which affects the abundance of Triglycerides, in Serum (PMID 36764477)
- [procymidone affects triglyceride metabolic process] which results in decreased abundance of Triglycerides, in Serum (PMID 33246813)
- [procymidone affects triglyceride metabolic process] which results in decreased abundance of Triglycerides, in Liver (PMID 33246813, 36764477)
- [procymidone affects triglyceride metabolic process] which results in increased abundance of Triglycerides, in Ileum (PMID 33246813)
- [procymidone affects triglyceride metabolic process] which results in increased abundance of Triglycerides, in Feces (PMID 33246813)
- [[procymidone co-treated with tetrachloroisophthalonitrile] affects triglyceride metabolic process] which results in decreased abundance of Triglycerides, in Serum (PMID 33246813)
- [[procymidone co-treated with tetrachloroisophthalonitrile] affects triglyceride metabolic process] which results in decreased abundance of Triglycerides, in Liver (PMID 33246813)
- [[procymidone co-treated with tetrachloroisophthalonitrile] affects triglyceride metabolic process] which results in decreased abundance of Triglycerides, in Colon (PMID 33246813)
- [[procymidone co-treated with tetrachloroisophthalonitrile] affects triglyceride metabolic process] which results in increased abundance of Triglycerides, in Ileum (PMID 33246813)
- [[procymidone co-treated with tetrachloroisophthalonitrile] affects triglyceride metabolic process] which results in increased abundance of Triglycerides, in Feces (PMID 33246813)
- propamocarb affects the reaction [[[APOE protein affects the susceptibility to Dietary Fats] which affects triglyceride metabolic process] which affects the abundance of Triglycerides], in Serum (PMID 34426332)
- [propamocarb affects triglyceride metabolic process] which results in increased abundance of Triglycerides, in Serum (PMID 34426332)
- propamocarb promotes the reaction [[Dietary Fats affects triglyceride metabolic process] which results in increased abundance of Triglycerides], in Serum (PMID 34426332)
- propamocarb promotes the reaction [[Dietary Fats affects triglyceride metabolic process] which results in increased abundance of Triglycerides], in Liver (PMID 34426332)
- [[propiconazole affects the susceptibility to Dietary Fats] which affects triglyceride metabolic process] which affects the abundance of Triglycerides, in Plasma (PMID 39718591)
- [[propiconazole affects the susceptibility to Dietary Fats] which affects triglyceride metabolic process] which affects the abundance of Triglycerides, in Liver (PMID 39718591)
- qidan inhibits the reaction [[Dietary Fats affects triglyceride metabolic process] which results in increased abundance of Triglycerides], in Serum (PMID 36592823)
- qidan inhibits the reaction [[Dietary Fats affects triglyceride metabolic process] which results in increased abundance of Triglycerides], in Liver (PMID 36592823)
- Quinic Acid inhibits the reaction [[Dietary Fats affects triglyceride metabolic process] which results in increased abundance of Triglycerides], in Serum (PMID 36006763)
- [Radon affects triglyceride metabolic process] which results in decreased abundance of Triglycerides, in Serum (PMID 36738820)
- rotenoisin A inhibits the reaction [[[INS1 protein co-treated with Dexamethasone co-treated with 1-Methyl-3-isobutylxanthine] affects triglyceride metabolic process] which results in increased abundance of Triglycerides], in 3T3-L1 Cells (PMID 30446312)
- salvianolic acid A affects the reaction [[[Streptozocin co-treated with [APOE protein affects the susceptibility to Dietary Fats]] affects triglyceride metabolic process] which affects the abundance of Triglycerides], in Liver (PMID 39047806)
- scutellarin inhibits the reaction [[[Streptozocin co-treated with Dietary Fats] affects triglyceride metabolic process] which results in increased abundance of Triglycerides], in Serum (PMID 34610774)
- [Silicon affects triglyceride metabolic process] which results in increased abundance of Triglycerides, in Serum (PMID 34252510)
- Silymarin inhibits the reaction [[Ethanol affects triglyceride metabolic process] which results in increased abundance of Triglycerides], in Serum (PMID 39862944)
- Silymarin inhibits the reaction [[Ethanol affects triglyceride metabolic process] which results in increased abundance of Triglycerides], in Liver (PMID 39862944)
- SLC22A12 protein affects the reaction [[Acetaminophen affects triglyceride metabolic process] which results in increased abundance of Triglycerides] (PMID 39889813)
- Smoke promotes the reaction [[[Methionine deficiency co-treated with Choline deficiency co-treated with Dietary Fats] affects triglyceride metabolic process] which results in increased abundance of Triglycerides], in Liver (PMID 31678261)
- [sodium arsenite affects triglyceride metabolic process] which results in increased abundance of Triglycerides, in Serum (PMID 37393015)
- [sodium p-perfluorous nonenoxybenzene sulfonate affects triglyceride metabolic process] which results in increased abundance of Triglycerides, in Liver (PMID 35377151)
- [sodium p-perfluorous nonenoxybenzene sulfonate affects triglyceride metabolic process] which results in increased abundance of Triglycerides, in Serum (PMID 35377151)
- SR 48692 affects the reaction [[Dietary Fats affects triglyceride metabolic process] which results in increased abundance of Triglycerides], in Plasma (PMID 37952698)
- [Streptozocin affects triglyceride metabolic process] which results in decreased abundance of Triglycerides, in Serum (PMID 34896238)
- [Streptozocin affects triglyceride metabolic process] which results in decreased abundance of Triglycerides, in Liver (PMID 34896238)
- [[Streptozocin co-treated with [APOE protein affects the susceptibility to Dietary Fats]] affects triglyceride metabolic process] which affects the abundance of Triglycerides, in Liver (PMID 39047806)
- [[Streptozocin co-treated with Dietary Fats] affects triglyceride metabolic process] which results in increased abundance of Triglycerides, in Liver (PMID 32410268)
- [[Streptozocin co-treated with Dietary Fats] affects triglyceride metabolic process] which results in increased abundance of Triglycerides, in Serum (PMID 33484791, 34610774, 37337224)
- Sulfamethizole promotes the reaction [[Poloxalene affects triglyceride metabolic process] which results in increased abundance of Triglycerides], in Plasma (PMID 36799065)
- swietenine affects the reaction [[LEPR protein affects triglyceride metabolic process] which affects the expression of Triglycerides], in Serum (PMID 36880193)
- [Tamoxifen affects triglyceride metabolic process] which results in increased abundance of Triglycerides, in Liver (PMID 38191086)
- [tetrachloroisophthalonitrile affects triglyceride metabolic process] which results in decreased abundance of Triglycerides, in Serum (PMID 33246813)
- [tetrachloroisophthalonitrile affects triglyceride metabolic process] which results in decreased abundance of Triglycerides, in Liver (PMID 33246813)
- [tetrachloroisophthalonitrile affects triglyceride metabolic process] which results in decreased abundance of Triglycerides, in Colon (PMID 33246813)
- [tetrachloroisophthalonitrile affects triglyceride metabolic process] which results in increased abundance of Triglycerides, in Ileum (PMID 33246813)
- [tetrachloroisophthalonitrile affects triglyceride metabolic process] which results in increased abundance of Triglycerides, in Feces (PMID 33246813)
- Thioctic Acid inhibits the reaction [[Silicon affects triglyceride metabolic process] which results in increased abundance of Triglycerides], in Serum (PMID 34252510)
- tianhuang inhibits the reaction [[[Methionine deficiency co-treated with Choline deficiency] affects triglyceride metabolic process] which results in increased abundance of Triglycerides], in Liver (PMID 38042390)
- tianhuang inhibits the reaction [[[Streptozocin co-treated with Dietary Fats] affects triglyceride metabolic process] which results in increased abundance of Triglycerides], in Serum (PMID 37337224)
- timosaponin B-II inhibits the reaction [[Ethanol affects triglyceride metabolic process] which results in increased abundance of Triglycerides], in Serum (PMID 39862944)
- timosaponin B-II inhibits the reaction [[Ethanol affects triglyceride metabolic process] which results in increased abundance of Triglycerides], in Liver (PMID 39862944)
- [[TNF protein co-treated with bavachin co-treated with epimedin B] affects triglyceride metabolic process] which results in increased abundance of Triglycerides, in Liver (PMID 37866487)
- TRAJ18 protein affects the reaction [[triptolide affects triglyceride metabolic process] which results in increased abundance of Triglycerides], in Serum (PMID 32987112)
- trelagliptin inhibits the reaction [[Dietary Fats affects triglyceride metabolic process] which results in increased abundance of Triglycerides], in Plasma (PMID 33421258)
- [triphenyl phosphate affects triglyceride metabolic process] which results in increased abundance of Triglycerides, in Serum (PMID 36563926)
- [triptolide affects triglyceride metabolic process] which results in increased abundance of Triglycerides, in Serum (PMID 32987112, 36520315)
- [tris(chloroethyl)phosphate affects triglyceride metabolic process] which results in increased abundance of Triglycerides, in Serum (PMID 35780845)
- [tris(chloroethyl)phosphate affects triglyceride metabolic process] which results in increased abundance of Triglycerides, in Liver (PMID 35780845)
- [tyloxapol affects triglyceride metabolic process] which results in increased abundance of Triglycerides, in Serum (PMID 37076581)
- [tyloxapol affects triglyceride metabolic process] which results in increased abundance of Triglycerides, in Liver (PMID 36905866)
- [Valproic Acid affects triglyceride metabolic process] which results in increased abundance of Triglycerides, in Liver (PMID 33007364, 39147356)
- [Vancomycin co-treated with Neomycin co-treated with Metronidazole] inhibits the reaction [[elemicin affects triglyceride metabolic process] which results in increased abundance of Triglycerides], in Serum (PMID 34979169)
- VCP protein mutant form inhibits the reaction [[Dietary Fats affects triglyceride metabolic process] which results in increased abundance of Triglycerides], in Liver (PMID 35430252)
- Vitamin D inhibits the reaction [[Tamoxifen affects triglyceride metabolic process] which results in increased abundance of Triglycerides], in Liver (PMID 38191086)
- withaferin A inhibits the reaction [[Ethanol affects triglyceride metabolic process] which results in increased abundance of Triglycerides], in Liver (PMID 34995708)
- [Zearalenone affects triglyceride metabolic process] which results in increased abundance of Triglycerides, in Heart (PMID 26231423)
